Regulon: MetJ regulon
Species: Pseudoalteromonas tunicata D2
Database: RegPrecise 3
Biological process: Methionine metabolism; Methionine biosynthesis
Effector: S-adenosylmethionine
Regulator family: MetJ
Regulator locus tag: PTD2_16516
Regulog: MetJ - Alteromonadales
Regulator type: Transcription factor
Regulation mode: repressor
Size: 19 genes in 12 operons
Method: comparative genomics reconstruction; positions are relative to the first gene's start codon

Regulated operons:
Operon PF08908-metE2
  Site: AGACATCT-(0)-AGATTTCC at -228 (score 6.6)
  PF08908 (PTD2_14897): Protein of unknown function DUF1852
  metE2 (PTD2_14892): Methionine synthase II, vitamin-B12 independent (EC 2.1.1.14)
Operon metJ
  Sites: AGATGTTT-(0)-AGACGTCT at -224 (score 7.2); AGACGTCT-(0)-AAAAGGTT at -216 (score 6.4); AAACATTT-(0)-ATACGTCT at -177 (score 6.5); ATACGTCT-(0)-AAATAGCT at -169 (score 6.5)
  metJ (PTD2_16516): S-adenosylmethionine-responsive transcriptional repressor MetJ
Operon metA-metH2-metH
  Site: AGACATCT-(0)-AAACATCT at -83 (score 7.7)
  metA (PTD2_08609): Homoserine O-succinyltransferase (EC 2.3.1.46)
  metH2 (PTD2_08614): 5-methyltetrahydrofolate--homocysteine methyltransferase (EC 2.1.1.13)
  metH (PTD2_08619): 5-methyltetrahydrofolate--homocysteine methyltransferase (EC 2.1.1.13)
Operon COG0235-COG4948
  Site: AGACTTCT-(0)-ACACTTCT at -85 (score 6.3)
  COG0235 (PTD2_06859): Ribulose-5-phosphate 4-epimerase and related epimerases and aldolases
  COG4948 (PTD2_06864): L-alanine-DL-glutamate epimerase and related enzymes of enolase superfamily
Operon metT
  Sites: AAACATCT-(0)-AGCCATCT at -133 (score 6.7); AGCCATCT-(0)-ATACATTC at -125 (score 6.3)
  metT (PTD2_10704): Methionine transporter MetT, NhaC antiporter family
Operon metB-metL
  Sites: AGCTATTT-(0)-AGACGTAT at -91 (score 6.1); AGACGTAT-(0)-AAATGTTT at -83 (score 6.5); AACCTTTT-(0)-AGACGTCT at -44 (score 6.5); AGACGTCT-(0)-AAACATCT at -36 (score 7.9)
  metB (PTD2_16511): Cystathionine gamma-synthase (EC 2.5.1.48)
  metL (PTD2_16506): Aspartokinase (EC 2.7.2.4) / Homoserine dehydrogenase (EC 1.1.1.3)
Operon metR
  Site: GGATGTTT-(0)-AGATGGCT at -375 (score 6.1)
  metR (PTD2_22482): Homocysteine-responsive transcriptional regulator of methionine metabolism, LysR family
Operon btuB
  Site: AGACATCT-(0)-GAACGTCC at -313 (score 7.1)
  btuB (PTD2_14279): TonB-dependent outer membrane transporter for vitamin B12
Operon mtnK
  Sites: AGAAGTCT-(0)-GGACATCT at -68 (score 6.8); GGACATCT-(0)-AAACACTT at -60 (score 5.8)
  mtnK (PTD2_09409): 5-methylthioribose kinase (EC 2.7.1.100)
Operon metE
  Site: AGCCATCT-(0)-AAACATCC at -36 (score 7.2)
  metE (PTD2_22477): 5-methyltetrahydropteroyltriglutamate--homocysteine methyltransferase (EC 2.1.1.14)
Operon metF-II
  Site: AGACGTCT-(0)-AAATGGCT at -58 (score 7.3)
  metF-II (PTD2_08889): 5,10-methylenetetrahydrofolate reductase, non-orthologous isozyme (EC 1.5.1.20)
Operon mtnB-mtnC-mtnD
  Site: AGATGTAT-(0)-AGCCATCT at -35 (score 6.1)
  mtnB (PTD2_09374): Methylthioribulose-1-phosphate dehydratase (EC 4.2.1.109)
  mtnC (PTD2_09379): 2,3-diketo-5-methylthiopentyl-1-phosphate enolase-phosphatase (EC 3.1.3.77)
  mtnD (PTD2_09384): 1,2-dihydroxy-3-keto-5-methylthiopentene dioxygenase (EC 1.13.11.54)
